Reaction: S-Adenosyl-L-methionine + Stylopine <-> S-Adenosyl-L-homocysteine + (S)-cis-N-Methylstylopine (SABIO-RK)
Pathways: Biosynthesis of secondary metabolites; Isoquinoline alkaloid biosynthesis; Metabolic pathways
KEGG Reaction: R04691